UBE2A (ubiquitin-conjugating enzyme E2A)
Signalling relations curated in SPIKE. Organism: Homo sapiens.

Member of: RAD18-UBE2A (complex)
Interacts with: RAD18 (Y2H) [PMID 19549727, 20971043]; GAPDH (IP) [PMID 16713569]; TRIM27 (Y2H) [PMID 19549727]; UBR4 (Y2H) [PMID 19549727]; BSG (Y2H) [PMID 19549727]; TP53 (IP) [PMID 16713569]; UBR3 (Y2H) [PMID 19549727]; CMTM2 (Y2H) [PMID 19549727]